Caption: Technical procedure based on network pharmacology and experimental verification.
Paper: Curcumin treats endometriosis in mice by the HIF signaling pathway. Jie Ding, et al. Am J Transl Res. 2022;14(4):2184-2198. PMC9091111, F1
Pathway figure: Curcumin treats endometriosis in mice by the HIF signaling pathway
